Recycling of phospholipids

Organism: Theileria annulata Ankara
Source: Library of Apicomplexan Metabolic Pathways (LAMP)

Sources and fates of metabolites:
- substrate Phosphatidylcholine, from Phosphatidylcholine metabolism, Host
- product Choline phosphate, used in Phosphatidylcholine metabolism
- substrate Phosphatidylethanolamine, from Phosphatidylethanolamine metabolism, Host
- product O-Phosphoethanolamine, used in Phosphatidylcholine metabolism, Phosphatidylethanolamine metabolism

Enzymes:
- Glycerol-3-phosphate O-acyltransferase; EC Number: 2.3.1.15; Gene id: TA19480
- Diacylglycerol O-acyltransferase; EC Number: 2.3.1.20; Gene id: TA19620
- 1-acyl-Glycerol-3-phosphate O-acyltransferase; EC Number: 2.3.1.51; Gene id: TA14465
- Diacylglycerol kinase; EC Number: 2.7.1.107; Gene id: TA13375
- Phospholipase A1; EC Number: 3.1.1.32; Gene id: TA16640
- Phospholipase A2; EC Number: 3.1.1.4; Gene id: TA11025
- Phospholipase A2; EC Number: 3.1.1.4; Gene id: TA17010
- Phospholipase A2; EC Number: 3.1.1.4; Gene id: TA18220
- Lysohospholipase; EC Number: 3.1.1.5; Gene id: TA02875
- Lysohospholipase; EC Number: 3.1.1.5; Gene id: TA03315
- Lysohospholipase; EC Number: 3.1.1.5; Gene id: TA09615
- Lysohospholipase; EC Number: 3.1.1.5; Gene id: TA17285
- Lysohospholipase; EC Number: 3.1.1.5; Gene id: TA18005
- Phosphatidate phosphatase; EC Number: 3.1.3.4; Gene id: TA08565
- Phosphatidate phosphatase; EC Number: 3.1.3.4; Gene id: TA10795
- Phospholipase C; EC Number: 3.1.4.3; Gene id: TA06965
- Glycerophosphodiester phosphodiesterase; EC Number: 3.1.4.46; Gene id: TA02915
- Long-chain-fatty-acid-CoA-ligase; EC Number: 6.2.1.3; Gene id: TA15995
- Long-chain-fatty-acid-CoA-ligase; EC Number: 6.2.1.3; Gene id: TA18970
- Long-chain-fatty-acid-CoA-ligase; EC Number: 6.2.1.3; Gene id: TA20445
